RHEA:67024: methyltransferase cap2

Enzyme classification: EC 2.1.1.296, methyltransferase cap2
Equation: a 5'-end (N(7)-methyl 5'-triphosphoguanosine)-(2'-O-methyl-ribonucleoside)-(ribonucleotide) in mRNA + S-adenosyl-L-methionine = a 5'-end (N(7)-methyl 5'-triphosphoguanosine)-(2'-O-methyl-ribonucleoside)-(2'-O-methyl-ribonucleotide) in mRNA + S-adenosyl-L-homocysteine + H(+)
Left side:
- a 5'-end (N(7)-methyl 5'-triphosphoguanosine)-(2'-O-methyl-ribonucleoside)-(ribonucleotide) in mRNA: GENERIC:17169; reactive part 5'-(N(7)-methyl 5'-triphosphoguanosine)-(2'-O-methyl-ribonucleoside)-(ribonucleotide) residue (CHEBI:167612)
- S-adenosyl-L-methionine [S-adenosyl-L-methionine zwitterion]: CHEBI:59789; formula C15H23N6O5S, charge 1; SMILES C[S+](CC[C@H]([NH3+])C(=O)[O-])C[C@H]1O[C@@H](n2cnc3c(N)ncnc32)[C@H](O)[C@@H]1O
Right side:
- a 5'-end (N(7)-methyl 5'-triphosphoguanosine)-(2'-O-methyl-ribonucleoside)-(2'-O-methyl-ribonucleotide) in mRNA: GENERIC:17170; reactive part 5'-(N(7)-methyl 5'-triphosphoguanosine)-(2'-O-methyl-ribonucleoside)-(2'-O-methyl-ribonucleotide) residue (CHEBI:167614)
- S-adenosyl-L-homocysteine [S-adenosyl-L-homocysteine zwitterion]: CHEBI:57856; formula C14H20N6O5S, charge 0; SMILES Nc1ncnc2c1ncn2[C@@H]1O[C@H](CSCC[C@H]([NH3+])C(=O)[O-])[C@@H](O)[C@H]1O
- H(+) [hydron]: CHEBI:15378; formula H, charge 1; SMILES [H+]
Reaction SMILES (left to right): *O[C@H]1[C@@H](O)[C@H](*)O[C@@H]1COP(=O)([O-])O[C@H]1[C@@H](OC)[C@H](*)O[C@@H]1COP(=O)([O-])OP(=O)([O-])OP(=O)([O-])OC[C@H]1O[C@@H](N2C=[N+](C)C3=C2N=C(N)NC3=O)[C@H](O)[C@@H]1O.C[S+](CC[C@H]([NH3+])C(=O)[O-])C[C@H]1O[C@@H](N2C=NC3=C2N=CN=C3N)[C@H](O)[C@@H]1O>>*O[C@H]1[C@@H](OC)[C@H](*)O[C@@H]1COP(=O)([O-])O[C@H]1[C@@H](OC)[C@H](*)O[C@@H]1COP(=O)([O-])OP(=O)([O-])OP(=O)([O-])OC[C@H]1O[C@@H](N2C=[N+](C)C3=C2N=C(N)NC3=O)[C@H](O)[C@@H]1O.NC1=NC=NC2=C1N=CN2[C@@H]1O[C@H](CSCC[C@H]([NH3+])C(=O)[O-])[C@@H](O)[C@H]1O.[H+]
Status: approved, chemically balanced.
Gene Ontology function: GO:0120550 methyltransferase cap2 activity
Cross-references: MetaCyc RXN-14928
Specific form of: a ribonucleotide in RNA + S-adenosyl-L-methionine = a 2'-O-methylribonucleotide in RNA + S-adenosyl-L-homocysteine + H(+) (RHEA:58956)
General form of 1 reaction(s):
- a 5'-end (N(7)-methyl 5'-triphosphoguanosine)-(2'-O-methyl-purine-ribonucleoside)-ribonucleotide in mRNA + S-adenosyl-L-methionine = a 5'-end (N(7)-methyl 5'-triphosphoguanosine)-(2'-O-methyl-purine-ribonucleoside)-(2'-O-methyl-ribonucleotide) in mRNA + S-adenosyl-L-homocysteine + H(+) (RHEA:53044)

Enzymes curated in Swiss-Prot (5 proteins, 5 organisms):
- Homo sapiens (Human): CMTR2, Cap-specific mRNA (nucleoside-2'-O-)-methyltransferase 2 (Q8IYT2; experimental; PMID:21310715)
- Danio rerio (Zebrafish) (Brachydanio rerio): cmtr2, Cap-specific mRNA (nucleoside-2'-O-)-methyltransferase 2 (Q7ZVS8; by similarity)
- Drosophila melanogaster (Fruit fly): cmtr2, Cap-specific mRNA (nucleoside-2'-O-)-methyltransferase 2 (Q9UAS6; by similarity)
- Mus musculus (Mouse): Cmtr2, Cap-specific mRNA (nucleoside-2'-O-)-methyltransferase 2 (Q8BWQ4; by similarity)
- Pongo abelii (Sumatran orangutan) (Pongo pygmaeus abelii): CMTR2, Cap-specific mRNA (nucleoside-2'-O-)-methyltransferase 2 (Q5RAY7; by similarity)

Literature: PMID:16516986, PMID:21310715
